Relations of Homo sapiens mesaconate(2-) in Recon X, through Pathway Commons
Pathway Commons derived these pairs by rule from the database's reactions. Any PMIDs belong to those reactions, and may not test the pair.

mesaconate(2-) is produced from mesaconyl-CoA [PMID 13783048].
mesaconate(2-) is used to produce mesaconyl-CoA [PMID 13783048].
mesaconate(2-) reacts with coenzyme A(4-) [PMID 13783048].